# DLK1
Type: protein
Organism: Homo sapiens
Identifier: P80370
Protein name: Protein delta homolog 1

Curated causal relations that act on it:
E2F1 (Transcription factor E2F1) increases the expression of DLK1 by transcriptional regulation.
  Evidence (PMID 19874716): Using luciferase reporter assay, ChIP assay and EMSA, we found that the -211/-194 region of the pref-1 promoter is essential for the binding of E2F1 as well as E2F1-dependent transcriptional activation.

FOXA2 (Hepatocyte nuclear factor 3-beta) increases the expression of DLK1 by transcriptional regulation.
  Evidence (PMID 12865419; Mus musculus): Taken together, these data suggest that Foxa-2 is a direct transcriptional activator of the Pref-1 gene.

BMP7 (Bone morphogenetic protein 7) represses the expression of DLK1 by transcriptional regulation (indirect).
  Evidence (PMID 20584981; Homo sapiens): Bmp7 could directly suppress pref-1 expression, thereby allowing the initiation of the adipogenic program.

BMP7 (Bone morphogenetic protein 7) down-regulates DLK1 by transcriptional regulation (indirect).
  Evidence (PMID 20584981; Homo sapiens): Bmp7 could directly suppress pref-1 expression, thereby allowing the initiation of the adipogenic program.

KLF6 (Krueppel-like factor 6) down-regulates DLK1 by transcriptional regulation (indirect).
  Evidence (PMID 15917248; Homo sapiens; Repression of dlk1 requires hdac3 deacetylase activity): We have identified krappel-like factor-6 (klf6), a recently described tumor suppressor gene, as a repressor of the proto-oncogene delta-like 1 (dlk1), a gene encoding a transmembrane protein that inhibits adipocyte differentiation.

KLF6 (Krueppel-like factor 6) represses the expression of DLK1 by transcriptional regulation (indirect).
  Evidence (PMID 15917248; Homo sapiens; Repression of Dlk1 requires HDAC3 deacetylase activity): We have identified kr?ppel-like factor-6 (klf6), a recently described tumor suppressor gene, as a repressor of the proto-oncogene delta-like 1 (dlk1), a gene encoding a transmembrane protein that inhibits adipocyte differentiation.